MNXR96791: CLPNS HP

Reaction: 2 Phosphatidylglycerol Hp specific (MNXM7651) = Cardiolipin (Hpylori) (MNXM8374) + glycerol (MNXM89612)
Not balanced or not checked.
Compounds:
- Phosphatidylglycerol Hp specific (MNXM7651; biggM:pg_HP)
- Cardiolipin (Hpylori) (MNXM8374; biggM:clpn_HP)
- glycerol (MNXM89612; chebi:17754), C3H8O3, charge 0, SMILES OCC(O)CO

The same reaction in each source database:
- BiGG CLPNS_HP (CLPNS HP): Glycerol + Cardiolipin (Hpylori) = 2 Phosphatidylglycerol Hp specific
- ModelSEED rxn11015 (CLPNS_HP; CardiolipinSynthase-Hpi): 2 PhosphatidylglycerolHpspecific = Glycerol + Cardiolipin-Hpylori
